styrene oxide
Rattus norvegicus, Comparative Toxicogenomics Database, MeSH C013690

Styrene oxide results in increased expression of protein:
- Bax (PMID 12663515)

Styrene oxide results in decreased expression of protein:
- Bcl2 (PMID 12663515)

Styrene oxide results in increased activity of protein:
- Casp3 (PMID 11929631)

Interactions in context:
- CYP1A1 protein promotes the reaction [EPHX1 protein affects the hydrolysis of styrene oxide] (PMID 12051674)
- CYP2B1 protein promotes the reaction [EPHX1 protein affects the hydrolysis of styrene oxide] (PMID 12051674)
- CYP2C11 protein promotes the reaction [EPHX1 protein affects the hydrolysis of styrene oxide] (PMID 12051674)
- CYP3A12 protein promotes the reaction [EPHX1 protein affects the hydrolysis of styrene oxide] (PMID 12051674)
- GSTM1 protein affects the metabolism of styrene oxide (PMID 1638515)
- GSTM1 protein affects the metabolism of [styrene oxide co-treated with Glutathione] (PMID 2604743)
- GSTM2 protein affects the metabolism of styrene oxide (PMID 1638515)
- GSTM2 protein affects the metabolism of [styrene oxide co-treated with Glutathione] (PMID 2604743)
